cycloisomaltooligosaccharide glucanotransferase
KEGG ortholog K21353
EC: 2.4.1.248

[Functional classification]
- KEGG Orthology (KO) > Not Included in Pathway or Brite > Unclassified: metabolism > Enzymes with EC numbers
- Enzymes > 2. Transferases > 2.4  Glycosyltransferases > 2.4.1  Hexosyltransferases > 2.4.1.248  cycloisomaltooligosaccharide glucanotransferase

[Cross-references]
- CAZy: GH66 CBM35

[References]
- Oguma T et al. Purification and properties of a novel enzyme from Bacillus spp. T-3040, which catalyzes the conversion of dextran to cyclic isomaltooligosaccharides. FEBS Lett 345:135-8 (1994) PMID:7515357
